Regulon: HicB regulon
Organism: Escherichia coli K-12 MG1655
Source: RegulonDB 14.5
Regulator type: transcription factor
Targets: 2 genes (0 activated, 2 repressed, 0 both)
Site symmetry: inverted-repeat
Sequences: binding site in capitals, flanks in lower case
HicB acts as the antitoxin of the HicA-HicB toxin-antitoxin system, and it also regulates the transcription of the operon that encodes the toxin-antitoxin system. HicB recognizes and binds an inverted repeat DNA sequence to regulate transcription, suggesting that HicB binds to DNA as a dimer . An HTH motif has been identified in the C terminus of HicB . Overexpression of HicA induces mRNA cleavage and growth inhibition, but not cell death. Expression of HicB neutralizes the effect of HicA . The loss of HicB downregulates the extracytoplasmic stress response mediated by σE and the production of outer membrane vesicles. It reduces the cellular levels of DegP and Spy and downregulates the Cpx response independently of CpxR . hicB insertion mutants suppress the essential nature of |FRAME: RPOE-MONOMER σE| .
Encoded by: hicB
Also called: YdcQ; HicB
Active forms: HicB

Regulated transcription units and genes:
- hicAB (promoter hicAp2, sigma70): hicA, mRNA interferase toxin HicA; hicB, antitoxin of the HicA-HicB toxin-antitoxin system /  DNA-binding transcriptional repressor HicB
    repressor, site ttacacacggAGGTAAACACTAATGTTTACTTtgttgatata at -30.5 from the transcription start; confirmed evidence (binding of purified proteins; site mutation; gene expression analysis). PMID 28266056
